4-amino-4'-hydroxylaminodiphenylsulfone
Rattus norvegicus, Comparative Toxicogenomics Database, MeSH C018209

4-amino-4'-hydroxylaminodiphenylsulfone results in decreased activity of protein:
- Cat (PMID 18602405)

Effects on cell and tissue processes:
- 4-amino-4'-hydroxylaminodiphenylsulfone results in increased response to oxidative stress, in Liver (PMID 18602405)
